Organism: Bacillus subtilis 168
Source: SubtiWiki

Genes in order:
1. acoR (BSU_08100): transcriptional activator (for SigL-dependent promoter)
2. sspH (BSU_08110): small acid-soluble spore protein (minor)

Repressed by: ccpA
Sigma factor: sigA

Operon: acoR to sspH operon
